Organism: Mus musculus
Assembly: Heterotrimer

Components:
iron(3+) (CHEBI:29034), 1 copy
zinc(2+) (CHEBI:29105), 1 copy
calcium(2+) (CHEBI:29108), 8 copies
UniProt P62204, 1 copy
Ppp3ca (Protein phosphatase 3 catalytic subunit alpha, UniProt P63328), 1 copy
Ppp3r1 (Calcineurin subunit B type 1, UniProt Q63810), 1 copy

EC: 3.1.3.16
Rhea reactions: RHEA:20629, RHEA:47004
PDB structures: 4orb
Evidence: biological system reconstruction evidence based on inference from background scientific knowledge used in manual assertion (ECO:0005547)
References: PMID 11123943, PMID 17640527, PMID 9660947, PMID 22688515, PMID 22343722, PMID 15757646, PMID 8631904, PMID 18296442, PMID 11015619, PMID 27597899

Complex: Calcineurin-Calmodulin complex, alpha-R1 variant
Complex Portal accession: CPX-1010
Also called: PP2BA-CANB1-CALM complex; Protein phosphatase 2B complex; Protein phosphatase 3 complex; PP2B complex; CALM1:PPP3CA:PPP3R1; CALM2:PPP3CA:PPP3R1; CALM3:PPP3CA:PPP3R1; CnA-CnB-Calm complex

A calcium-dependent, calmodulin-stimulated protein phosphatase complex that is activated by elevated cytoplasmic calcium ion concentrations. Important for many cellular activities such as homeostasis, angiogenesis, myogenesis, adipogenesis, osteogenesis, chondrocyte differentiation, cardiovascular system development, pancreatic beta-cell proliferation, hair follicle cell differentiation and remodeling, and activities of cells of the immune. Plays a pivotal role during nervous system development and in various functions of mature central and peripheral nervous system. Regulates the NFAT signaling cascade by binding to and dephosphorylating NFAT leading to nuclear translocation of this larger complex and increasing the DNA-binding affinity of the NFAT family of transcription factors. Calcineurin also promotes nuclear retention of NFAT by masking nuclear export signals (NES) and preventing NES-dependent nuclear export. Altered calcineurin-NFAT activation can mediate both neuroprotective and neurodegenerative signals. Modulates Ca2+-dependent inactivation (CDI) of voltage-gated L-type Ca2+ channels. CDI is initiated by Ca2+ binding to channel-associated calmodulin and subsequent activation of calcineurin, which is targeted to L channels by the A-kinase-anchoring protein AKAP5. Channel activity is activated by phosphorylation of AKAP5-bound Protein Kinase A.

Properties: Calcineurin substrates share a recognition sequence of the formula PxIxIT. At low calcium concentrations, the catalytic subunit (CnA) PPP3CA exists in an inactive state, where the autoinhibitory domain (AID) binds to the active-site cleft of the catalytic domain. Upon an increase in calcium concentration the regulatory subunits Calcineurin B (PPP3R1) and Calmodulin each bind four calcium ions causing a conformational change of the regulatory domain of CnA which leads to activation of the phosphatase.

Gene Ontology: calmodulin-dependent protein phosphatase activity (GO:0033192); cytosol (GO:0005829); positive regulation of calcineurin-NFAT signaling cascade (GO:0070886); calcineurin complex (GO:0005955); negative regulation of calcium ion import across plasma membrane (GO:1905949)